MNXR199696: reaction in the MetaNetX namespace

Reaction: a [protein]-3-O-(L-glutamyl)-L-serine (MNXM1563076) = H(+) (MNXM1) + dehydroalanine residue (MNXM727952) + L-glutamate (MNXM741173)
Mass and charge balanced.

The same reaction in each source database:
- MetaCyc RXN-22987: a [protein]-3-O-(L-glutamyl)-L-serine => a [protein]-2-aminoprop-2-enoate + L-glutamate + H+
